Caption: Gut microbes help protect host intestinal barrier function by directly or indirectly secreting bioactive molecules. Bacteroides spp., Clostridium coccoides, and Lactobacillus spp. can promote the secretion of slgA, while slgA can inhibit segmented filamentous bacteria. Gut microbes secrete bacteriocin to inhibit the colonization and growth of pathogenic bacteria and play an anti-inflammatory role. Mucus-degrading bacteria affect barrier protection function and microbial colonization by altering mucus properties. RegIII-γ and α-defensins expression induced by the MyD88 signaling pathway strengthens the intestinal mucosa against bacterial invasion. The microbial metabolite meprin β promotes the dissociation of MUC2 from goblet cells, releasing it into the intestinal lumen to maintain intestinal homeostasis. L. reuteri can promote intestinal epithelial regeneration and repair of damaged intestinal tract by activating Wnt/β-catenin pathway. Intestinal macrophages and DCs sense microbial signals, prompting differentiation and activation of T cell subsets (Th1, Th2, Th17 or Treg) to produce cytokines
Paper: The Role of Gut Microbiome in Irritable Bowel Syndrome: Implications for Clinical Therapeutics. Yucui Zhao, et al. Biomolecules. 2024 Dec;14(12). PMC11674646, F5
Pathway figure: Gut microbes help protect host intestinal barrier function by directly or indirectly secreting bioactive molecules
